# Ubiquitin-like domain-containing CTD phosphatase 1 (gene UBLCP1, UniProt Q2KJD7, BMDBP01603)

Organism: Bos taurus
Type: enzyme
EC: 3.1.3.16
General function: Involved in phosphoprotein phosphatase activity
Specific function: Dephosphorylates 26S nuclear proteasomes, thereby decreasing their proteolytic activity. The dephosphorylation may prevent assembly of the core and regulatory particles (CP and RP) into mature 26S proteasome (By similarity).

## Associated metabolites
Magnesium